PARVA (Homo sapiens): relations recorded in Comparative Toxicogenomics Database
Pathway Commons computed the links between genes from records about chemicals. Many just mean that two genes share a chemical or a treatment in the cited papers.

PARVA has its expression controlled by NOG [PMID 27188386].
PARVA is affected by 17beta-estradiol [PMID 19167446]; 17beta-hydroxy-5alpha-androstan-3-one [PMID 29581250]; 2,2',4,4'-Tetrabromodiphenyl ether [PMID 31675489]; 2,4-dibromophenyl 2,4,6-tribromophenyl ether [PMID 31675489]; 4,4'-sulfonyldiphenol [PMID 31601247]; Aflatoxin B2 alpha [PMID 30157460]; CGP 52608 [PMID 28238834]; Enterolactone [PMID 19167446]; FR900359 [PMID 37730182]; Vitamin E [PMID 19244175]; all-trans-retinoic acid [PMID 23724009]; benzo[a]pyrene [PMID 27901495]; bis(2-ethylhexyl) phthalate [PMID 31163220]; bisphenol A [PMID 31601247, 31675489]; butanal [PMID 26079696]; cobalt dichloride [PMID 19320972]; copper(II) sulfate [PMID 19549813]; coumarin [PMID 35688186]; coumestrol [PMID 19167446]; dorsomorphin [PMID 27188386]; entinostat [PMID 26272509, 27188386]; genistein [PMID 22228119]; ivermectin [PMID 32959892]; methylmercury chloride [PMID 28001369]; nickel atom [PMID 25583101].
PARVA is affected by phenylmercury acetate [PMID 26272509, 27188386]; sodium arsenite [PMID 25493608, 30528433]; valproic acid [PMID 24935251, 25979313, 26272509, 27188386, 28001369, 29154799].
PARVA is in a complex with RORA.